MNXR201490: reaction in the MetaNetX namespace

Reaction: L-lysyl-[protein] + 2''-O-decanoyl-ADP-D-ribose + nicotinamide = N(6)-decanoyl-L-lysyl-[protein] + NAD(+) + H2O
Not balanced or not checked.
Compounds:
- L-lysyl-[protein] (MNXM1091310; rheaG:9752)
- 2''-O-decanoyl-ADP-D-ribose (MNXM1376781; chebi:189688), C25H39N5O15P2, charge -2, SMILES CCCCCCCCCC(=O)O[C@H]1C(O)O[C@H](COP(=O)([O-])OP(=O)([O-])OC[C@H]2O[C@@H](N3C=NC4=C(N)N=CN=C43)[C@H](O)[C@@H]2O)[C@H]1O
- nicotinamide (MNXM216; chebi:17154), C6H6N2O, charge 0, SMILES NC(=O)C1=CC=CN=C1
- N(6)-decanoyl-L-lysyl-[protein] (MNXM1563340; rheaG:17932)
- NAD(+) (MNXM8; chebi:57540), C21H26N7O14P2, charge -1, SMILES NC(=O)C1=CC=C[N+]([C@@H]2O[C@H](COP(=O)([O-])OP(=O)([O-])OC[C@H]3O[C@@H](N4C=NC5=C4N=CN=C5N)[C@H](O)[C@@H]3O)[C@@H](O)[C@H]2O)=C1
- H2O (WATER; mnx:WATER), H2O, charge 0, SMILES [H]O[H]

The same reaction in each source database:
- Rhea 70631: N(6)-decanoyl-L-lysyl-[protein] + NAD(+) + H2O = 2''-O-decanoyl-ADP-D-ribose + nicotinamide + L-lysyl-[protein]
